Relations of Homo sapiens MIR1234 in Comparative Toxicogenomics Database, through Pathway Commons

MIR1234 is affected by biphenyl-4-amine [PMID 24857880].